A compound

Properties
Formula: C34H32ClFeN4O4
Exact mass: 651.1461
Mol weight: 651.94

Pathways
ABC transporters (map02010)
Two-component system (map02020)

Name of this compound: Hemine
KEGG compound C06767
Also called: Hemin

Cross-references
PubChem: 8987
ChEBI: 50385
